TACR3 (tachykinin receptor 3)
Signalling relations curated in SPIKE. Organism: Homo sapiens.

- Member of: Rhodopsin-beta (family)